3-O-(N-acetyl-beta-D-glucosaminyl-(1->3)-alpha-L-fucosyl)-L-seryl-[EGF-like domain protein] + UDP-alpha-D-galactose = 3-O-(beta-D-Gal-(1->4)-beta-D-GlcNAc-(1->3)-alpha-L-Fuc)-L-seryl-[EGF-like domain protein] + UDP + H(+)
Rhea reaction RHEA:70515

Left side:
- 3-O-(N-acetyl-beta-D-glucosaminyl-(1->3)-alpha-L-fucosyl)-L-seryl-[EGF-like domain protein]: GENERIC:17920; reactive part 3-O-(N-acetyl-beta-D-glucosaminyl-(1->3)-alpha-L-fucosyl)-L-seryl residue (CHEBI:189633)
- UDP-alpha-D-galactose [UDP-α-D-galactose(2−)]: CHEBI:66914; formula C15H22N2O17P2, charge -2; SMILES O=c1ccn([C@@H]2O[C@H](COP(=O)([O-])OP(=O)([O-])O[C@H]3O[C@H](CO)[C@H](O)[C@H](O)[C@H]3O)[C@@H](O)[C@H]2O)c(=O)[nH]1
Right side:
- 3-O-(beta-D-Gal-(1->4)-beta-D-GlcNAc-(1->3)-alpha-L-Fuc)-L-seryl-[EGF-like domain protein]: GENERIC:17921; reactive part beta-D-Gal-(1->4)-beta-D-GlcNAc-(1->3)-alpha-L-Fuc-L-serine residue (CHEBI:189639)
- UDP [UDP(3−)]: CHEBI:58223; formula C9H11N2O12P2, charge -3; SMILES O=c1ccn([C@@H]2O[C@H](COP(=O)([O-])OP(=O)([O-])[O-])[C@@H](O)[C@H]2O)c(=O)[nH]1
- H(+) [hydron]: CHEBI:15378; formula H, charge 1; SMILES [H+]
Reaction SMILES (left to right): *N[C@@H](CO[C@@H]1O[C@@H](C)[C@@H](O)[C@@H](O[C@@H]2O[C@H](CO)[C@@H](O)[C@H](O)[C@H]2NC(C)=O)[C@@H]1O)C(*)=O.O=C1C=CN([C@@H]2O[C@H](COP(=O)([O-])OP(=O)([O-])O[C@H]3O[C@H](CO)[C@H](O)[C@H](O)[C@H]3O)[C@@H](O)[C@H]2O)C(=O)N1>>*N[C@@H](CO[C@@H]1O[C@@H](C)[C@@H](O)[C@@H](O[C@@H]2O[C@H](CO)[C@@H](O[C@@H]3O[C@H](CO)[C@H](O)[C@H](O)[C@H]3O)[C@H](O)[C@H]2NC(C)=O)[C@@H]1O)C(*)=O.O=C1C=CN([C@@H]2O[C@H](COP(=O)([O-])OP(=O)([O-])[O-])[C@@H](O)[C@H]2O)C(=O)N1.[H+]
Status: approved, chemically balanced.
Cross-references: KEGG R09299

Literature: PMID:11707585
